MNXR196629: reaction in the MetaNetX namespace

Reaction: 6C-glucosyl-2-hydroxynaringenin (MNXM1364793) = H(+) (MNXM1) + vitexin (MNXM732941) + H2O (WATER)
Mass and charge balanced.
Compounds:
- 6C-glucosyl-2-hydroxynaringenin (MNXM1364793; chebi:136786), C21H22O11, charge 0, SMILES O=C(CC(=O)C1=C(O)C=C(O)C([C@@H]2O[C@H](CO)[C@@H](O)[C@H](O)[C@H]2O)=C1O)C1=CC=C(O)C=C1
- H(+) (MNXM1; mnx:PROTON), H, charge 1, SMILES [H+]
- vitexin (MNXM732941; chebi:57963), C21H19O10, charge -1, SMILES O=C1C=C(C2=CC=C(O)C=C2)OC2=C1C(O)=CC([O-])=C2[C@@H]1O[C@H](CO)[C@@H](O)[C@H](O)[C@H]1O
- H2O (WATER; mnx:WATER), H2O, charge 0, SMILES [H]O[H]
EC numbers: 4.2.1.M14

The same reaction in each source database:
- MetaCyc RXN-11686: 3-C-glucosyl-2,4,4',6-tetrahydroxydibenzoylmethane => vitexin + H2O
